Reaction: NADH (MNXM10) + H(+) (MNXM1) + 3alpha-hydroxy-5alpha-pregnan-20-one (MNXM734600) + O2 (MNXM735438) = 3alpha,21-dihydroxy-5alpha-pregnane-20-one (MNXM730973) + NAD(+) (MNXM8) + H2O (WATER)
Mass and charge balanced.

The same reaction in each source database:
- BiGG: H2O H2O + Nicotinamide adenine dinucleotide + 21-hydroxyallopregnanolone = H+ + Nicotinamide adenine dinucleotide - reduced + O2 O2 + Allopregnanolone
- VMH: O2 + h + Nicotinamide adenine dinucleotide - reduced + allopregnanolone => Water + Nicotinamide adenine dinucleotide + 21-hydroxyallopregnanolone

Names: Steroid 21-Monooxygenase; RE2155

Source identifiers: BiGG RE2155C, BiGG RE2155R, VMH RE2155C, VMH RE2155R
MetaNetX MNXR103631
